Organism: Homo sapiens
Source: CORUM
Cell line: human milk
Purification: molecular sieving
Reference: PMID 1627588

Subunits (1):
- XDH (xanthine dehydrogenase): Xanthine dehydrogenase/oxidase; 2 copies

Complex: Xanthine oxidase
Xanthine oxidase is a molybdoenzyme that catalyses the oxidation of hypoxanthine to xanthine and of xanthine to uric acid. In mammalian systems, it occurs as partially interconvertible Type D (dehydrogenase) and Type O (oxidase) forms, reducing, respectively, NAD+ or oxygen. In such systems, the term 'xanthine oxidase' commonly refers to both Type D and Type O forms.
Synonyms: Xanthine oxidase/dehydrogenase (EC 1.17.3.2); Xanthine oxidase type D/ type O
Functions: purine nucleotide catabolic process; hypoxanthine catabolic process; xanthine catabolic process; molybdenum ion binding; NAD+ binding
